Regulon: Znr regulon
Organism: Mycobacterium vanbaalenii PYR-1
Source: RegPrecise 3
Regulator type: Transcription factor
Size: 4 genes in 2 operons
Method: comparative genomics reconstruction; positions are relative to the first gene's start codon
Biological process: Zinc homeostasis
Effector: Zinc ion, (Zn2+)
Regulator family: ArsR
Regulator locus tag: Mvan_3819
Regulog: Znr - Mycobacteriaceae

Regulated operons:
- zocA-cyaZ. Site: CATGCGTATTATTGCATG at -1 (score 5.3). Genes: zocA (Mvan_3700): Zinc transporting ATPase (EC 3.6.3.3); cyaZ (Mvan_3699): Adenylate cyclase (EC 4.6.1.1).
- znr-zur. Site: CATGCACGGTCACGCATG at -32 (score 6.1). Genes: znr (Mvan_3819): Zinc homeostasis transcriptional regulator Znr, ArsR family; zur (Mvan_3820): Zinc homeostasis transcriptional regulator Zur, Fur family.
